Text mining of the figure suggests these Homo sapiens genes: RASA1, BAD, AN

Caption: The RASA1 signaling pathway mediates apoptosis. RASA1 signaling has anti-apoptotic and cell death-inducing effects. The specific mechanism of action leads to the partial cleavage of RasGAP into fragment C and fragment N. When an organism suffers from mild stress, fragment N activates BCL-2, which generates an anti-apoptotic response and inhibits the further response to apoptosis. However, when an organism suffers from stronger stress, fragment C will be activated, leading to an apoptotic response in the downstream BAD and cell death.
Paper: Enhanced Apoptosis in Choroidal Tissues in Lens-Induced Myopia Guinea Pigs by Activating the RASA1 Signaling Pathway. Jinpeng Liu, et al. Invest Ophthalmol Vis Sci. 2022 Oct;63(11):5. PMC9578543, F8
Pathway figure: Enhanced Apoptosis in Choroidal Tissues in Lens-Induced Myopia Guinea Pigs by Activating the RASA1 Signaling Pathway
